curacin A biosynthesis

Organisms with evidence: Vibrio anguillarum serovar O1, Streptomyces glaucescens
Source: MetaCyc
The source copy stores no step order; order and directions below are inferred from shared metabolites.

Identifier: PWY-8358
Pathway class: Toxin Biosynthesis
Expected taxonomic range: Cyanobacteriota

Steps:
1. 3'-phosphoadenylyl-sulfate + curacin intermediate-[CurM pks] => sulfated curacin intermediate-[CurM pks] + adenosine 3',5'-bisphosphate + H+ (EC 2.8.2.-; RXN-23055)
   enzyme: curacin sulfotransferase, gene not recorded
   follows step 3
2. sulfated curacin intermediate-[CurM pks] + H2O => curacin A + a holo acp domain within [CurM pks] + CO2 + sulfate + H+ (RXN-23054)
   enzyme: curacin thioesterase, gene not recorded
3. curacin intermediate-[CurL pks] + a holo acp domain within [CurM pks] + malonyl-CoA + NADPH + 2 H+ => curacin intermediate-[CurM pks] + a holo acp domain within [CurL pks] + coenzyme A + NADP+ + CO2 (RXN-23053)
   enzyme: CurM polyketide synthase, gene not recorded
   follows step 4
4. curacin intermediate-[CurK pks] + a holo acp domain within [CurL pks] + malonyl-CoA + NADPH + H+ + S-adenosyl-L-methionine => curacin intermediate-[CurL pks] + a holo acp domain within [CurK pks] + coenzyme A + NADP+ + CO2 + S-adenosyl-L-homocysteine (RXN-23052)
   enzyme: CurL polyketide synthase, gene not recorded
   follows step 5
5. curacin intermediate-[CurJ pks] + a holo acp domain within [CurK pks] + malonyl-CoA + 2 NADPH + 3 H+ => curacin intermediate-[CurK pks] + a holo acp domain within [CurJ pks] + CO2 + coenzyme A + 2 NADP+ + H2O (RXN-23051)
   enzyme: CurK polyketide synthase, gene not recorded
   follows step 6
6. curacin intermediate-[CurI pks] + a holo acp domain within [CurJ pks] + malonyl-CoA + S-adenosyl-L-methionine + NADPH + H+ => curacin intermediate-[CurJ pks] + a holo acp domain within [CurI pks] + CO2 + coenzyme A + S-adenosyl-L-homocysteine + NADP+ + 2 H2O (RXN-23050)
   enzyme: CurJ polyketide synthase, gene not recorded
   follows step 7
7. curacin intermediate-[CurH pks] + a holo acp domain within [CurI pks] + malonyl-CoA + NADPH + 2 H+ => curacin intermediate-[CurI pks] + a holo acp domain within [CurH pks] + CO2 + coenzyme A + NADP+ (RXN-23049)
   enzyme: CurI polyketide synthase, gene not recorded
   follows step 8
8. curacin intermediate-[CurG pks] + a holo acp domain within [CurH pks] + malonyl-CoA + 2 NADPH + 3 H+ => curacin intermediate-[CurH pks] + a holo acp domain within [CurG pks] + CO2 + coenzyme A + 2 H2O + 2 NADP+ (RXN-23048)
   enzyme: CurH polyketide synthase, gene not recorded
   follows step 9
9. a 2-[(1R,2S)-2-methylcyclopropyl]-4,5-dihydro-1,3-thiazole-4-carboxyl--[L-cysteinyl-carrier protein] + a holo acp domain within [CurG pks] + malonyl-CoA + NADPH + 2 H+ => curacin intermediate-[CurG pks] + a holo-[L-cysteinyl-carrier protein] + CO2 + coenzyme A + NADP+ (RXN-23047)
   enzyme: CurG polyketide synthase, gene not recorded
   follows step 18
10. L-cysteine + a holo-[L-cysteinyl-carrier protein] + ATP => an L-cysteinyl-[L-cysteinyl-carrier protein] + AMP + diphosphate (EC 6.2.1.69; RXN-19464)
   enzyme: L-cysteine--[L-cysteinyl-carrier protein] ligase [Vibrio anguillarum serovar O1], encoded by angR (Q6W4T3)
11. CurB-ACP + malonyl-CoA => Malonyl-CurB + coenzyme A (RXN-23038)
   enzyme: acyl-carrier protein CurB, gene not recorded
   follows step 13
12. Malonyl-CurB + H+ => an acetyl-[CurB acyl-carrier protein] + CO2 (RXN-23039)
   enzyme: malonyl-[acp] decarboxylase, gene not recorded
13. an acetyl-[CurB acyl-carrier protein] + an acetoacetyl-ACPI domain within [CurA pks] + H2O => an (S)-3-hydroxy-3-methylglutaryl-ACPI domain within [CurA pks] + CurB-ACP + H+ (EC 2.3.3.10; RXN-23040)
   enzyme: hydroxymethylglutaryl-[acp] synthase, gene not recorded
   follows step 20
14. an (S)-3-hydroxy-3-methylglutaryl-ACPI domain within [CurA pks] + oxygen + chloride + 2-oxoglutarate + H+ => an (S)-4-chloro-3-hydroxy-3-methylglutaryl-ACPI domain within [CurA pks] + H2O + succinate + CO2 (EC 1.14.11.-; RXN-23041)
   enzyme: curacin halogenase, gene not recorded
   follows step 17
15. an (S)-4-chloro-3-hydroxy-3-methylglutaryl-ACPI domain within [CurA pks] => a 4-chloro-3-methylpent-2-enedioyl-ACPI domain within [CurA pks] + H2O (RXN-23042)
   enzyme: (S)-4-chloro-3-hydroxy-3-methylglutaryl-(acp] dehydratase, gene not recorded
16. a 4-chloro-3-methylpent-2-enedioyl-ACPI domain within [CurA pks] + H+ => a 4-chloro-3-methylbut-2-enoyl-ACPI domain within [CurA pks] + CO2 (EC 4.1.1.-; RXN-23043)
   enzyme: 4-carboxy-3-alkylbut-2-enoyl-[acp] decarboxylase, gene not recorded
17. a 4-chloro-3-methylbut-2-enoyl-ACPI domain within [CurA pks] + NADPH => a (1R,2S)-2-methylcyclopropane-1-carboxyl-ACPI domain within [CurA pks] + chloride + NADP+ (RXN-23044)
   enzyme: 4-chloro-3-methylbut-2-enoyl-[acp] dehalogenase/cyclase, gene not recorded
18. a (1R,2S)-2-methylcyclopropane-1-carboxyl-ACPI domain within [CurA pks] + an L-cysteinyl-[L-cysteinyl-carrier protein] => a 2-[(1R,2S)-2-methylcyclopropyl]-4,5-dihydro-1,3-thiazole-4-carboxyl--[L-cysteinyl-carrier protein] + a holo ACPI domain within [CurA pks] + H2O + H+ (RXN-23045)
   enzyme: cysteine-cyclopropane transferase/cyclase, gene not recorded
   follows step 10
19. a holo ACPI domain within [CurA pks] + malonyl-CoA => a malonyl-ACPI domain within [CurA pks] + coenzyme A (RXN-23036)
   enzyme: acyl-carrier protein, gene not recorded
20. an acetyl-ACPL domain within [CurA pks] + a malonyl-ACPI domain within [CurA pks] + H+ => an acetoacetyl-ACPI domain within [CurA pks] + a holo ACPL domain within [CurA pks] + CO2 (RXN-23037)
   enzyme: 3-ketoacyl synthase, gene not recorded
   follows step 22
21. malonyl-CoA + H+ => acetyl-CoA + CO2 (EC 4.1.1.9; MALONYL-COA-DECARBOXYLASE-RXN)
   enzyme: malonyl-CoA decarboxylase [Streptomyces glaucescens], encoded by tcmK (P16538), tcmL (P16539), tcmM (P12884)
22. a holo ACPL domain within [CurA pks] + acetyl-CoA => an acetyl-ACPL domain within [CurA pks] + coenzyme A (RXN-23035)
   enzyme: acetyl-CoA:[acyl-carrier protein] S-acetyltransferase, gene not recorded
   follows step 20

Genes (4): angR, tcmK, tcmL, tcmM
